3-Hydroxyacyl group of bacterial toxin
KEGG compound C11548

[Properties]
* Formula: C52H91N2O23P2R5

[Reactions]
* 3-(Acyloxy)acyl group of bacterial toxin + 2 H2O <=> 3-Hydroxyacyl group of bacterial toxin + 2 Fatty acid (R05792, EC 3.1.1.77)

[Comment]
* Generic compound in reaction hierarchy

[Cross-references]
* PubChem: 13715
